Biotin biosynthesis in Escherichia coli (strain UTI89 / UPEC)

Class: Cofactor biosynthesis

Member: 8-amino-7-oxononanoate synthase, gene bioF (UTI89_C0774), UniProt Q1REF4, EC 2.3.1.47
  6-carboxyhexanoyl-[ACP] + L-alanine + H(+) = (8S)-8-amino-7-oxononanoate + holo-[ACP] + CO2 [RHEA:42288]
  Cofactors: pyridoxal 5'-phosphate
  Evidence for the pathway: by sequence model
Member: Pimeloyl-[acyl-carrier protein] methyl ester esterase, gene bioH (UTI89_C3913), UniProt Q1R5M2, EC 3.1.1.85
  6-carboxyhexanoyl-[ACP] methyl ester + H2O = 6-carboxyhexanoyl-[ACP] + methanol + H(+) [RHEA:42700]
  Location: Cytoplasm
  Evidence for the pathway: by sequence model

Sub-pathway: biotin from 7,8-diaminononanoate
Step 2 of 2: Biotin synthase, gene bioB (UTI89_C0773), UniProt Q1REF5, EC 2.8.1.6
  (4R,5S)-dethiobiotin + (sulfur carrier)-SH + 2 reduced [2Fe-2S]-[ferredoxin] + 2 S-adenosyl-L-methionine = (sulfur carrier)-H + biotin + 2 5'-deoxyadenosine + 2 L-methionine + 2 oxidized [2Fe-2S]-[ferredoxin] [RHEA:22060]
  Cofactors: [4Fe-4S] cluster, [2Fe-2S] cluster
  Function: Catalyzes the conversion of dethiobiotin (DTB) to biotin by the insertion of a sulfur atom into dethiobiotin via a radical-based mechanism.
  Evidence for the pathway: by sequence model
